Target: UNC45B
Organism: Homo sapiens
Identifier: Q8IWX7
Protein name: Protein unc-45 homolog B

Regulation collected from pathway and interaction resources:
1. STAT6 (Signal transducer and activator of transcription 6) regulates transcription of UNC45B [PAZAR; PMID 21828071]
2. Binding partners, no direction known: HSP90AB1 [HINT, IntAct; PMID 33961781, 25036637]

Intercellular roles and location: intracellular